Ptf1a (MGI:MGI:1328312)
Organism: Mus musculus
Type: Gene Ontology causal activity model

Annotated activities:
- Ptf1a has DNA-binding transcription activator activity, RNA polymerase II-specific; input Nphs1 [direct assay: PMID 19887377]
- Ptf1a has DNA-binding transcription activator activity, RNA polymerase II-specific; input Kirrel2 [direct assay: PMID 19887377]
- Ptf1a has E-box binding [direct assay: PMID 22232429]
- Ptf1a has RNA polymerase II cis-regulatory region sequence-specific DNA binding [sequence orthology: PMID 1840677]
- Ptf1a has chromatin binding; input Prdm13 [direct assay: PMID 23639443]
- Ptf1a has chromatin binding; input Nr5a2; occurs in pancreas [direct assay: PMID 25063451]
- Ptf1a acts causally upstream of or within positive regulation of transcription by RNA polymerase II (input Kirrel2) [direct assay, mutant phenotype: PMID 19887377]
- Ptf1a acts causally upstream of or within retina morphogenesis in camera-type eye [mutant phenotype: PMID 17301087]
- Ptf1a acts causally upstream of or within positive regulation of transcription by RNA polymerase II (input Nphs1) [direct assay, mutant phenotype: PMID 19887377]
- Ptf1a acts causally upstream of or within positive regulation of transcription by RNA polymerase II (occurs in neural tube roof plate; input Prdm13) [direct assay: PMID 23639443]
- Ptf1a acts causally upstream of or within cell differentiation (occurs in neural retina; results in acquisition of features of retina horizontal cell) [mutant phenotype: PMID 17301087]
- Ptf1a acts causally upstream of or within generation of neurons [mutant phenotype: PMID 23616538]
- Ptf1a acts causally upstream of or within neuron fate commitment (results in commitment to GABAergic neuron) [direct assay: PMID 16039563]
- Ptf1a acts causally upstream of or within positive regulation of DNA-templated transcription [direct assay: PMID 17938243]
- Ptf1a acts causally upstream of or within regulation of DNA-templated transcription [mutant phenotype: PMID 22232429]
- Ptf1a acts causally upstream of or within cell fate commitment (occurs in pancreas) [mutant phenotype: PMID 12185368]
- Ptf1a acts causally upstream of or within pancreas development (results in development of pancreas) [mutant phenotype: PMID 17938243]
- Ptf1a acts causally upstream of or within cell differentiation (occurs in neural retina; results in acquisition of features of amacrine cell) [mutant phenotype: PMID 17301087]
- Ptf1a has sequence-specific DNA binding [direct assay: PMID 17938243]
Other statements:
- Ptf1a (located in intracellular anatomical structure) [direct assay: PMID 17938243]
- Ptf1a (part of transcription regulator complex) [author statement supported by traceable reference: PMID 9851981]